Text mining of the figure suggests these Homo sapiens genes: JAK1, JAK2, STAT1
Text mining of the figure suggests these Mus musculus genes: Jak1, Jak2, Stat1

Caption: Heat stress or treatment of macrophages with 17-AAG results in the disruption of the STAT1-Hsp90 complex preventing STAT1 phosphorylation and translocation to the nucleus. Post-heat stress when the STAT1 signaling pathway is responsive to IFN-γ stimulation, nitric oxide production from iNOS is inhibited due to the inducible form of Hsp70.
Paper: Activation of the Stress Protein Response Inhibits the STAT1 Signaling Pathway and iNOS function in Alveolar Macrophages: Role of Hsp90 and Hsp70. Marybeth Howard, et al. Thorax. ;65(4):346-353. PMC3118552, F7
Pathway figure: Activation of the Stress Protein Response Inhibits the STAT1 Signaling Pathway and iNOS function in Alveolar Macrophages: Role of Hsp90 and Hsp70
